Polypeptide chain elongation in Corynebacterium glutamicum (strain R)

Class: Protein biosynthesis

Member: Elongation factor P, gene efp (cgR_1668), UniProt A4QEJ4
  Location: Cytoplasm
  Function: Involved in peptide bond synthesis. Stimulates efficient translation and peptide-bond synthesis on native or reconstituted 70S ribosomes in vitro. Probably functions indirectly by altering the affinity of the ribosome for aminoacyl-tRNA, thus increasing their reactivity as acceptors for peptidyl transferase.
  Evidence for the pathway: by sequence model
